Reaction: 2-Undecylpyrrole + NADP(+) + H2O = H(+) + NADPH + 4-Keto-2-undecylpyrroline
Mass and charge balanced.
Compounds:
- 2-Undecylpyrrole (MNXM1100697; keggC:C21574), C15H27N, charge 0, SMILES CCCCCCCCCCCC1=CC=CN1
- NADP(+) (MNXM5; chebi:58349), C21H25N7O17P3, charge -3, SMILES NC(=O)C1=CC=C[N+]([C@@H]2O[C@H](COP(=O)([O-])OP(=O)([O-])OC[C@H]3O[C@@H](N4C=NC5=C4N=CN=C5N)[C@H](OP(=O)([O-])[O-])[C@@H]3O)[C@@H](O)[C@H]2O)=C1
- H2O (WATER; mnx:WATER), H2O, charge 0, SMILES [H]O[H]
- H(+) (MNXM1; mnx:PROTON), H, charge 1, SMILES [H+]
- NADPH (MNXM738702; chebi:57783), C21H26N7O17P3, charge -4, SMILES NC(=O)C1=CN([C@@H]2O[C@H](COP(=O)([O-])OP(=O)([O-])OC[C@H]3O[C@@H](N4C=NC5=C4N=CN=C5N)[C@H](OP(=O)([O-])[O-])[C@@H]3O)[C@@H](O)[C@H]2O)C=CC1
- 4-Keto-2-undecylpyrroline (MNXM814655; chebi:176929), C15H27NO, charge 0, SMILES CCCCCCCCCCCC1=CC(=O)CN1

The same reaction in each source database:
- KEGG: 4-Keto-2-undecylpyrroline + NADPH + H+ <=> 2-Undecylpyrrole + NADP+ + H2O

Names: 4-keto-2-undecylpyrroline,NADPH: oxidoreductase

Source identifiers: KEGG R11663
MetaNetX MNXR163421
